SynGO synapse annotation of Gucy1a1
GO-CAM causal activity model. Organism: Mus musculus.
Rationale: Background: NO is generated by NO synthase, and exerts most of its biological effects by activation of the heme-containing guanylyl cyclases (NO-GCs), that serves as the primary targets for NO. In response to NO, NO-GCs catalyze the conversion of GTP into cyclic guanosine monophosphate (cGMP) which is an established second messenger molecule involved in neurotransmission and exerts its effects through cGMP-dependent protein kinases, cGMP-regulated phosphodiesterases and ion channels (Feil and Kleppisch, 2008). Fig.1: "Miniature EPSC frequency is greatly reduced in NO-GC1 KO mice, and depends on cGMP" Fig.2: "Evoked glutamate release is reduced in NO-GC1 KO mice and greatly depends on cGMP" Fig.4: "The frequency of miniature IPSCs is strongly reduced in NO-GC1 KO mice, and is mediated by cGMP" Fig.5: "Evoked GABA release is reduced in NO-GC1 KO mice and greatly dependent on cGMP" Together: presynaptic modulation of SV release is dependent on NO-GC1 Fig.6: "NO-GC1/cGMP-modulation of GABAergic transmission requires activation of postsynaptic NMDARs." Postsynaptic blockade of NMDARs prevents the presynaptic change in SV release. This demonstrates the transsynaptic character of the NO transmission. Note: the 'NO-GC1 KO' gene KO is traced back tot Uniprot protein "Guanylate cyclase soluble subunit alpha-3" for the Gucy1a3 gene via Blat search in USCS browser via sequence 'TCCCGAGATGAAGTAGTTAGTA'. The alternative name for this protein is 'GCS-alpha-1'. Note: "NO-sensitive GC exists in 2 isoforms containing either an α1 or α2 subunit dimerized to the β1 subunit (α1-GC and α2-GC) with indistinguishable enzymatic properties (9). " Annotation to the obligatory β1 subunit seems in order.. Experimental description: "The generation of NO-GC1 KO mice has been described previously..."
Gene products: Gucy1a1

Annotated activities:
1. activity of Gucy1a1 [PMID 28782641]
   part of: retrograde trans-synaptic signaling by nitric oxide, modulating synaptic transmission (occurs in glutamatergic synapse (part of neocortex)) [PMID 28782641]

2. activity of Gucy1a1 [PMID 28782641]
   part of: retrograde trans-synaptic signaling by nitric oxide, modulating synaptic transmission (occurs in GABA-ergic synapse (part of neocortex)) [PMID 28782641]